# Inner membrane protein YiaV (yiaV, b3586, UniProt P37683)

Organism: Escherichia coli K-12 MG1655
General function: transmembrane transport

## Gene Ontology
Function: integral component of membrane; plasma membrane; transmembrane transport